A KEGG reference pathway (all organisms)

## Interactions and regulation
- LAMA1_2 binds DAG1.
- DAG1 binds DAG1.
- DAG1 binds DMD (missing interaction).
- DAG1 binds the complex of SGCD + SGCG/SGCZ + SGCB + SGCA/SGCE.
- DMD binds ACTB_G1 (missing interaction).
- MHC2 activates TRAV/TRBV.
- DAF indirectly activates FYN and ABL1/ABL2.
- FYN activates CAV1 by phosphorylation.
- ABL1/ABL2 activates RAC1/RAC2/RAC3.
- SSPN binds the complex of SGCD + SGCG/SGCZ + SGCB + SGCA/SGCE.
- CAV3 binds NOS1.
- NOS1 binds the complex of SNTA/SNTB + DTNA + DMD.
- TNFSF5 activates TNFRSF5.
- MHC1 activates TRAV/TRBV.
- CD80/CD86 activates CD28.
- ICAM1 activates ITGAL/ITGB2.
- CASP8 activates BID.
- BID indirectly activates CYC.
- CYC activates CASP9.
- CASP9 activates CASP3.

## Orthologs on the map
- caspase 3 (CASP3, K02187) [EC 3.4.22.56]: human CASP3
- tumor necrosis factor receptor superfamily member 5 (TNFRSF5, CD40, K03160): human CD40
- tumor necrosis factor ligand superfamily member 5 (TNFSF5, CD40L, K03161): human CD40LG
- translation initiation factor 4G (EIF4G, K03260): human EIF4G1, EIF4G2, EIF4G3; budding yeast TIF4632, TIF4631
- decay accelerating factor (DAF, CD55, K04006): human CD55
- Ras-related C3 botulinum toxin substrate 1 (RAC1, K04392): human RAC1
- caspase 8 (CASP8, K04398) [EC 3.4.22.61]: human CASP8
- caspase 9 (CASP9, K04399) [EC 3.4.22.62]: human CASP9
- G1/S-specific cyclin-D1 (CCND1, K04503): human CCND1
- BH3 interacting domain death agonist (BID, K04726): human BID
- CD80 antigen (CD80, K05412): human CD80
- CD86 antigen (CD86, K05413): human CD86
- laminin, alpha 1/2 (LAMA1_2, K05637): human LAMA1, LAMA2
- actin beta/gamma 1 (ACTB_G1, K05692): human ACTB, ACTG1
- tyrosine-protein kinase Fyn (FYN, K05703) [EC 2.7.10.2]: human FYN
- integrin alpha L (ITGAL, CD11a, K05718): human ITGAL
- dystroglycan 1 (DAG1, K06265): human DAG1
- caveolin 1 (CAV1, K06278): human CAV1
- integrin beta 2 (ITGB2, CD18, K06464): human ITGB2
- CD28 antigen (CD28, K06470): human CD28
- intercellular adhesion molecule 1 (ICAM1, CD54, K06490): human ICAM1
- abelson tyrosine-protein kinase 1 (ABL1, K06619) [EC 2.7.10.2]: human ABL1
- MHC class I antigen (MHC1, K06751): human HLA-A, HLA-B, HLA-C, HLA-E, HLA-F, HLA-G
- MHC class II antigen (MHC2, K06752): human 100507709, 100507714, 100509457, 101060835, HLA-DMA, HLA-DMB, HLA-DOA, HLA-DOB, HLA-DPA1, HLA-DPB1, HLA-DQA1, HLA-DQA2, HLA-DQB1, HLA-DQB2, HLA-DRA, HLA-DRB1, HLA-DRB3, HLA-DRB4, HLA-DRB5
- coxsackievirus and adenovirus receptor (CXADR, CAR, K06788): human CXADR
- immunoglobulin heavy chain (IGH, K06856): human IGH
- perforin 1 (PRF1, K07818): human PRF1
- Ras-related C3 botulinum toxin substrate 2 (RAC2, K07860): human RAC2
- Ras-related C3 botulinum toxin substrate 3 (RAC3, K07861): human RAC3
- cytochrome c (CYC, K08738): human CYCS; budding yeast CYC7, CYC1
- abelson tyrosine-protein kinase 2 (ABL2, K08887) [EC 2.7.10.2]: human ABL2
- dystrophin (DMD, K10366): human DMD
- T cell receptor alpha chain V region (TRAV, K10784)
- T-cell receptor beta chain V region (TRBV, K10785)
- delta-sarcoglycan (SGCD, K12563): human SGCD
- gamma-sarcoglycan (SGCG, K12564): human SGCG
- alpha-sarcoglycan (SGCA, K12565): human SGCA
- beta-sarcoglycan (SGCB, K12566): human SGCB
- caveolin 3 (CAV3, K12959): human CAV3
- nitric-oxide synthase, brain (NOS1, K13240) [EC 1.14.13.39]: human NOS1
- myosin heavy chain 6/7 (MYH6_7, K17751): human MYH6, MYH7
- sarcospan (SSPN, K22194): human SSPN
- alpha-syntrophin (SNTA, K24063): human SNTA1
- beta-syntrophin (SNTB, K24064): human SNTB1, SNTB2
- dystrobrevin alpha (DTNA, K26998): human DTNA
- epsilon-sarcoglycan (SGCE, K27061): human SGCE
- zeta-sarcoglycan (SGCZ, K27062): human SGCZ

The pathway described above: Viral myocarditis
KEGG reference pathway map05416
Class: Human Diseases > Cardiovascular disease

Myocarditis is a cardiac disease associated with inflammation and injury of the myocardium. It results from various etiologies, both noninfectious and infectious, but coxsackievirus B3 (CVB3) is still considered the dominant etiological agent. Myocarditis may be caused by direct cytopathic effects of virus, a pathologic immune response to persistent virus, or autoimmunity triggered by the viral infection. The virus enters the myocyte through internalization of the coxsackie-adenoviral receptor (CAR) and its coreceptor, decay-accelerating factor (DAF). Viral proteases cleave various proteins in the host cell. One example is viral protease 2A, which cleaves eukaryote initiation factor 4G (eIF4G) and the dystrophin protein, resulting in a complete shutdown of cap-dependent RNA translation and cytoskeletal destruction in infected cardiomyocytes, respectively. CVB3 also cleaves the member of the Bcl-2 family Bid, leading to apoptosis. CVB3 infection also induces the cleavage of cyclin D protein through a proteasome-dependent pathway, leading to the host cell-growth arrest. Viral infection and necrosis of myocytes may lead to the release of intracellular antigens, resulting in activation of self-reactive T cells. CVB infection is a significant cause of dilated cardiomyopathy (DCM) as well as myocarditis. Epidemiologically, myocarditis underlies a significant portion of patients with DCM.

## Diseases
- Viral myocarditis (H00295)

## Related pathways
- Proteasome (map03050)
- Cell cycle (map04110)
- Apoptosis (map04210)
- Cardiac muscle contraction (map04260)
- ECM-receptor interaction (map04512)
- Antigen processing and presentation (map04612)
- T cell receptor signaling pathway (map04660)
- Dilated cardiomyopathy (map05414)

## References
- Esfandiarei M and McManus BM. Molecular biology and pathogenesis of viral myocarditis. Annu Rev Pathol 3:127-55 (2008) doi:10.1146/annurev.pathmechdis.3.121806.151534
- Badorff C and Knowlton KU. Dystrophin disruption in enterovirus-induced myocarditis and dilated cardiomyopathy: from bench to bedside. Med Microbiol Immunol 193:121-6 (2004) doi:10.1007/s00430-003-0189-7
- Maekawa Y et al. Connecting the missing link between dilated cardiomyopathy and viral myocarditis: virus, cytoskeleton, and innate immunity. Circulation 115:5-8 (2007) doi:10.1161/CIRCULATIONAHA.106.670554
- Pankuweit S et al. Pathophysiology of cardiac inflammation: molecular mechanisms. Herz 27:669-76 (2002) doi:10.1007/s00059-002-2421-4
- Gao G and Luo H. The ubiquitin-proteasome pathway in viral infections. Can J Physiol Pharmacol 84:5-14 (2006) doi:10.1139/y05-144
- Coyne CB and Bergelson JM. Virus-induced Abl and Fyn kinase signals permit coxsackievirus entry through epithelial tight junctions. Cell 124:119-31 (2006) doi:10.1016/j.cell.2005.10.035
- Badorff C et al. Enteroviral cardiomyopathy: bad news for the dystrophin-glycoprotein complex. Herz 25:227-32 (2000) doi:10.1007/s000590050011
- Knowlton KU. CVB infection and mechanisms of viral cardiomyopathy. Curr Top Microbiol Immunol 323:315-35 (2008) doi:10.1007/978-3-540-75546-3_15
- Castellano G et al. Myocarditis and dilated cardiomyopathy: possible connections and treatments. J Cardiovasc Med (Hagerstown) 9:666-71 (2008) doi:10.2459/JCM.0b013e3282f3e9c2
- Cooper LT Jr. Myocarditis. N Engl J Med 360:1526-38 (2009) doi:10.1056/NEJMra0800028
- Kawai C. From myocarditis to cardiomyopathy: mechanisms of inflammation and cell death: learning from the past for the future. Circulation 99:1091-100 (1999) doi:10.1161/01.CIR.99.8.1091
- Liu PP and Mason JW. Advances in the understanding of myocarditis. Circulation 104:1076-82 (2001) doi:10.1161/hc3401.095198
- Mason JW. Myocarditis and dilated cardiomyopathy: an inflammatory link. Cardiovasc Res 60:5-10 (2003) doi:10.1016/S0008-6363(03)00437-1
- Tam PE. Coxsackievirus myocarditis: interplay between virus and host in the pathogenesis of heart disease. Viral Immunol 19:133-46 (2006) doi:10.1089/vim.2006.19.133
- PubMed ids linked to this entry: 10051305, 10904843, 11524405, 12439638, 12920582, 14522402, 16413486, 16817756, 16845885, 17200452, 18039131, 18357777, 18545064, 19357408
